Pathway figure: Amygdala modulates prepulse inhibition of the auditory startle reflex through excitatory inputs to the caudal pontine reticular nucleus
Paper: The amygdala modulates prepulse inhibition of the auditory startle reflex through excitatory inputs to the caudal pontine reticular nucleus. Jose Carlos Cano, et al. BMC Biol. 2021;19:116. PMC8176709, F1

Caption: Neuronal circuits contributing to the acoustic startle response and PPI. The mammalian primary acoustic startle pathway (red pathway) consists of primary auditory neurons that activate cochlear root and cochlear nuclei (CN), which then relay the auditory information to the giant neurons of the caudal pontine reticular nucleus (PnC) in the brainstem. PnC giant neurons then directly activate cervical and spinal motor neurons (MNs). During PPI (dark blue pathway), acoustic prepulses are thought to inhibit startle via the activation of the inferior (IC), superior colliculi (SC), and the pedunculopontine tegmental nucleus (PPTg). The PPI pathway is also under the influence (light blue pathway) of midbrain and cortico-limbic structures including the basolateral amygdala (BLA), which activates the nucleus accumbens (NAcc) which in turn inhibits the ventral pallidum (VP). Together, these PPI structures form the cortico-striato-pallido-pontine (CSPP) network. Here, we propose that CeA-PnC excitatory synapses (dotted dark blue pathway within the dotted red rectangle) regulate PPI alongside the CSPP circuit. HPC: hippocampus; mPFC: medial prefrontal cortex; SN: substantia nigra; VTA: ventral tegmental area
